Participants:
- a neolactoside IV(3)-alpha-GalNAc,IV(2)-alpha-Fuc-nLc4Cer(d18:0) [N-acetyl-α-D-galactosaminyl-(1→3)-[α-L-fucosyl-(1→2)]-β-D-galactosyl-(1→4)-N-acetyl-β-D-glucosaminyl-(1→3)-β-D-galactosyl-(1→4)-β-D-glucosyl-(1↔1')-N-acylsphinganine]: CHEBI:91118; formula C59H104N3O32R, charge 0; SMILES *C(=O)N[C@@H](CO[C@@H]1O[C@H](CO)[C@@H](O[C@@H]2O[C@H](CO)[C@H](O)[C@H](O[C@@H]3O[C@H](CO)[C@@H](O[C@@H]4O[C@H](CO)[C@H](O)[C@H](O[C@H]5O[C@H](CO)[C@H](O)[C@H](O)[C@H]5NC(C)=O)[C@H]4O[C@@H]4O[C@@H](C)[C@@H](O)[C@@H](O)[C@@H]4O)[C@H](O)[C@H]3NC(C)=O)[C@H]2O)[C@H](O)[C@H]1O)[C@H](O)CCCCCCCCCCCCCCC
- H2O [water]: CHEBI:15377; formula H2O, charge 0; SMILES O
- a neolactoside IV(2)-alpha-Fuc-nLc4Cer(d18:0) [α-L-fucosyl-(1→2)-β-D-galactosyl-(1→4)-N-acetyl-β-D-glucosaminyl-(1→3)-β-D-galactosyl-(1→4)-β-D-glucosyl-(1↔1')-N-acylsphinganine]: CHEBI:91119; formula C51H91N2O27R, charge 0; SMILES *C(=O)N[C@@H](CO[C@@H]1O[C@H](CO)[C@@H](O[C@@H]2O[C@H](CO)[C@H](O)[C@H](O[C@@H]3O[C@H](CO)[C@@H](O[C@@H]4O[C@H](CO)[C@H](O)[C@H](O)[C@H]4O[C@@H]4O[C@@H](C)[C@@H](O)[C@@H](O)[C@@H]4O)[C@H](O)[C@H]3NC(C)=O)[C@H]2O)[C@H](O)[C@H]1O)[C@H](O)CCCCCCCCCCCCCCC
- N-acetyl-alpha-D-galactosamine [N-acetyl-α-D-galactosamine]: CHEBI:40356; formula C8H15NO6, charge 0; SMILES CC(=O)N[C@@H]1[C@@H](O)[C@@H](O)[C@@H](CO)O[C@@H]1O
Reaction SMILES (left to right): *C(=O)N[C@@H](CO[C@@H]1O[C@H](CO)[C@@H](O[C@@H]2O[C@H](CO)[C@H](O)[C@H](O[C@@H]3O[C@H](CO)[C@@H](O[C@@H]4O[C@H](CO)[C@H](O)[C@H](O[C@H]5O[C@H](CO)[C@H](O)[C@H](O)[C@H]5NC(C)=O)[C@H]4O[C@@H]4O[C@@H](C)[C@@H](O)[C@@H](O)[C@@H]4O)[C@H](O)[C@H]3NC(C)=O)[C@H]2O)[C@H](O)[C@H]1O)[C@H](O)CCCCCCCCCCCCCCC.[H]O[H]>>*C(=O)N[C@@H](CO[C@@H]1O[C@H](CO)[C@@H](O[C@@H]2O[C@H](CO)[C@H](O)[C@H](O[C@@H]3O[C@H](CO)[C@@H](O[C@@H]4O[C@H](CO)[C@H](O)[C@H](O)[C@H]4O[C@@H]4O[C@@H](C)[C@@H](O)[C@@H](O)[C@@H]4O)[C@H](O)[C@H]3NC(C)=O)[C@H]2O)[C@H](O)[C@H]1O)[C@H](O)CCCCCCCCCCCCCCC.CC(=O)N[C@@H]1[C@@H](O)[C@@H](O)[C@@H](CO)O[C@@H]1O
Status: approved, chemically balanced.

Enzymes curated in Swiss-Prot (6 proteins, 6 organisms):
- Homo sapiens (Human): NAGA, Alpha-N-acetylgalactosaminidase (P17050; physiological direction left-to-right; experimental; PMID:9741689)
- Bos indicus (Zebu): NAGA, Alpha-N-acetylgalactosaminidase (P83127; physiological direction left-to-right; by similarity)
- Bos taurus (Bovine): NAGA, Alpha-N-acetylgalactosaminidase (Q58DH9; physiological direction left-to-right; by similarity)
- Gallus gallus (Chicken): NAGA, Alpha-N-acetylgalactosaminidase (Q90744; physiological direction left-to-right; by similarity)
- Mus musculus (Mouse): Naga, Alpha-N-acetylgalactosaminidase (Q9QWR8; physiological direction left-to-right; by similarity)
- Rattus norvegicus (Rat): Naga, Alpha-N-acetylgalactosaminidase (Q66H12; physiological direction left-to-right; by similarity)

Literature: PMID:12091494, PMID:9741689

These participants make up RHEA:49304: a neolactoside IV(3)-alpha-GalNAc,IV(2)-alpha-Fuc-nLc4Cer(d18:0) + H2O = a neolactoside IV(2)-alpha-Fuc-nLc4Cer(d18:0) + N-acetyl-alpha-D-galactosamine
Specific form of: a neolactoside IV(3)-alpha-GalNAc,IV(2)-alpha-Fuc-nLc4Cer + H2O = a neolactoside IV(2)-alpha-Fuc-nLc4Cer + N-acetyl-alpha-D-galactosamine (RHEA:83471)
